Histone Modification of Colorectal Cancer by Natural Products
Histone Modification of Colorectal Cancer by Natural Products. Zijun Geng, et al. Pharmaceuticals (Basel). 2023 Aug;16(8). PMC10458348, F4

Mechanism of action of the Wnt signaling pathway: The major Wnt signal pathway components include the Wnt family of secreted proteins, the Frizzled family of transmembrane receptors, CK1, Deshevelled, GSK3, APC, Axin, β-catenin, and the TCF/LEF family of transcription factors

Possible Homo sapiens genes, matched automatically to the figure's text: APC, GSK3B, CTNNB1, LRP6, MYC, CD44, AN
